Trk receptor signaling mediated by the MAPK pathway
Source: NCI Pathway Interaction Database, through Pathway Commons. Organism: Homo sapiens.
Pathway Commons derived these pairs by rule from the database's reactions. Any PMIDs belong to those reactions, and may not test the pair.

Relations between its molecules:
- Ca ++ affects MAPK1, MAPK3 [PMID 1330321, 7898932, 7992057, 8223433, 8226933, 8248196 and 72 more].
- GTP affects BRAF [PMID 1386920, 7758431, 8073291, 8601312, 9560161, 10976102 and 27 more]; MAP3K2 [PMID 17003042]; MAPK14 [PMID 7592586, 7693711, 7839144, 7914033, 7997261, 8622669 and 35 more]; MAPK1, MAPK3 [PMID 1330321, 7898932, 7992057, 8223433, 8226933, 8248196 and 68 more]; RAF1 [PMID 1386920, 1639773, 1708096, 1990291, 1996324, 7758431 and 48 more].
- sphingosine 1-phosphate affects MAPK14 [PMID 7592586, 7693711, 7839144, 7914033, 7997261, 8622669 and 17 more]; MAPK1, MAPK3 [PMID 1330321, 7898932, 7992057, 8223433, 8226933, 8248196 and 71 more].
- BRAF changes the state of MAP2K1 [PMID 1330321, 7565670, 7565795, 7706312, 7731720, 7731726 and 191 more]; MAP2K3 [PMID 7592586, 11175814, 11238375, 11304531, 11309380, 12213961 and 4 more]; MAPK1, MAPK3 [PMID 1330321, 3287375, 7898932, 7992057, 8223433, 8226933 and 107 more].
- MAP2K1 changes the state of MAPK1 [PMID 1330321, 1381507, 3287375, 7559390, 7651428, 7898932 and 983 more]; MAPK3 [PMID 1330321, 1381507, 1835084, 3287375, 7535768, 7559390 and 1109 more].
- MAP2K3 changes the state of MAPK14 [PMID 7535770, 7592586, 7693711, 7839144, 7914033, 7997261 and 397 more].
- MAP2K5 changes the state of MAPK7 [PMID 7646528, 9790194, 11073940, 11544482, 11739740, 12011113 and 36 more].
- MAP2K6 changes the state of MAPK14 [PMID 7535770, 7592586, 7693711, 7839144, 7914033, 7997261 and 403 more].
- MAP3K2 changes the state of MAP2K5 [PMID 11073940, 12640115].
- Each of MAPK1, MAPK3 changes the state of ELK1 [PMID 7588619, 7889942, 8007980, 8262053, 8386592, 8477450 and 45 more].
- MAPK14 changes the state of MAPKAPK2 [PMID 8622688, 8626550, 8774846, 8846784, 9169478, 9393975 and 43 more]; RPS6KA5 [PMID 9687510, 9792677, 9873047, 14578350, 15133024, 15522277 and 10 more].
- RAF1 changes the state of MAP2K1 [PMID 1330321, 7565670, 7565795, 7706312, 7731720, 7731726 and 200 more]; MAPK1, MAPK3 [PMID 1330321, 3287375, 7898932, 7992057, 8223433, 8226933 and 103 more].
- RAP1A changes the state of BRAF [PMID 1386920, 9247123, 9560161, 10976102, 11278445, 11752597 and 6 more]; MAP3K2 [PMID 17003042]; MAPK1, MAPK3 [PMID 1330321, 3287375, 7898932, 7992057, 8223433, 8226933 and 102 more].
- RAP1B changes the state of BRAF [PMID 1386920, 9247123, 9560161, 10976102, 11278445, 11752597 and 5 more]; MAP3K2 [PMID 17003042].
- RPS6KA1 changes the state of CREB1 [PMID 1545823, 2052361, 2573431, 7551568, 7608156, 7798217 and 143 more].
- BRAF controls phosphorylation of MAP2K1 [PMID 1330321, 7706312, 7731720, 7731726, 7760835, 7898932 and 151 more]; MAP2K3, MAP2K6 [PMID 7592586, 11175814, 11238375, 11304531, 11309380, 12213961 and 4 more]; MAPK1, MAPK3 [PMID 1330321, 7898932, 7992057, 8223433, 8226933, 8248196 and 68 more].
- MAP2K1 controls phosphorylation of MAPK14 [PMID 7592586, 7693711, 7839144, 7914033, 7997261, 8622669 and 21 more]; MAPK1 [PMID 1330321, 1381507, 7559390, 7651428, 7898932, 7992057 and 938 more]; MAPK3 [PMID 1330321, 1381507, 1835084, 7535768, 7559390, 7651428 and 1060 more]; RUSC1 [PMID 15024033].
- MAP2K3 controls phosphorylation of MAPK14 [PMID 7535770, 7592586, 7693711, 7839144, 7914033, 7997261 and 397 more].
- MAP2K5 controls phosphorylation of MAPK7 [PMID 7646528, 11544482, 11739740, 12011113, 12042304, 12628002 and 33 more].
- MAP2K6 controls phosphorylation of MAPK14 [PMID 7535770, 7592586, 7693711, 7839144, 7914033, 7997261 and 403 more].
- MAP3K2 controls phosphorylation of MAP2K5 [PMID 11073940, 12640115].
- MAPK1 controls phosphorylation of ELK1 [PMID 7588619, 7889942, 8007980, 8262053, 8386592, 8477450 and 42 more]; RPS6KA1 [PMID 8387505, 9430688, 11335727, 11532940, 11544482, 12832467 and 27 more]; RPS6KA5 [PMID 9687510, 11018520, 12414794, 14578350, 15522277, 15568999 and 9 more].
- MAPK14 controls phosphorylation of CREB1 [PMID 1545823, 8688081, 8887554, 9528766, 9687510, 9770464 and 10 more]; MAPKAPK2 [PMID 8846784, 9169478, 9528766, 10066828, 12171911, 15271996 and 34 more]; RPS6KA5 [PMID 9687510, 14578350, 15133024, 15522277, 15568999, 15728587 and 8 more].
- MAPK3 controls phosphorylation of ELK1 [PMID 7588619, 7889942, 8007980, 8262053, 8386592, 8477450 and 42 more]; RPS6KA1 [PMID 8387505, 9430688, 11335727, 11532940, 11544482, 11583116 and 81 more]; RPS6KA5 [PMID 9687510, 11018520, 12414794, 14578350, 15522277, 15568999 and 9 more].
- MAPK7 controls phosphorylation of MEF2C [PMID 9069290, 9384584, 11238956, 12640115, 12826611, 17003042 and 1 more]; RPS6KA1 [PMID 8387505, 11544482, 12832467, 16626623].
- MAPKAPK2 controls phosphorylation of CREB1 [PMID 1545823, 2052361, 2573431, 7551568, 7608156, 7798217 and 138 more].
- RAF1 controls phosphorylation of MAP2K1 [PMID 1330321, 7706312, 7731720, 7731726, 7760835, 7898932 and 163 more]; MAPK1, MAPK3 [PMID 1330321, 7898932, 7992057, 8223433, 8226933, 8248196 and 70 more].
- RAP1A controls phosphorylation of BRAF [PMID 1386920, 9560161, 11278445, 12917261, 15632082, 16157584]; MAPK1, MAPK3 [PMID 1330321, 7898932, 7992057, 8223433, 8226933, 8248196 and 68 more].
- RAP1B controls phosphorylation of BRAF [PMID 1386920, 9560161, 11278445, 12917261, 15632082, 16157584].
- RPS6KA1 controls phosphorylation of CREB1 [PMID 1545823, 2052361, 2573431, 7551568, 7608156, 7798217 and 142 more].
- RPS6KA5 controls phosphorylation of CREB1 [PMID 1545823, 2052361, 2573431, 7551568, 7608156, 7798217 and 137 more].
- MAP2K1 controls transport of RUSC1 [PMID 15024033].
- MAP2K5 controls transport of MAPK7 [PMID 11544482, 12011113, 15917464].
- Each of CREB1, MEF2C controls expression of NTF3 [PMID 12917366].
- EGR1 controls expression of CDK5R1 [PMID 8090221, 8090222, 8846918, 9343422, 9822744, 11331872 and 2 more].
- ELK1 controls expression of FOS [PMID 1310326, 7588619, 7889942, 8007980, 8262053, 8386592 and 9 more].
- Each of MAPK1, MAPK3 controls expression of EGR1 [PMID 11150318, 11331872, 16858414, 17599376].
- MAPK14 controls expression of TRPV1 [PMID 12367506].
- Found in complexes with one another: CDK5, CDK5R1 [PMID 14681455, 18507738].

Genes (26): BRAF, CDK5, CDK5R1, CREB1, EGR1, ELK1, FOS, MAP2K1, MAP2K3, MAP2K5, MAP2K6, MAP3K2, MAPK1, MAPK14, MAPK3, MAPK7, MAPKAPK2, MEF2C, NTF3, RAF1, RAP1A, RAP1B, RPS6KA1, RPS6KA5, RUSC1, TRPV1
Small molecules (3): Ca ++; GTP; sphingosine 1-phosphate